RHEA:10292: glucosamine-phosphate N-acetyltransferase

Enzyme classification: EC 2.3.1.4, glucosamine-phosphate N-acetyltransferase
Equation: D-glucosamine 6-phosphate + acetyl-CoA = N-acetyl-D-glucosamine 6-phosphate + CoA + H(+)
Left side:
- D-glucosamine 6-phosphate [2-ammonio-2-deoxy-D-glucopyranose 6-phosphate(1−)]: CHEBI:58725; formula C6H13NO8P, charge -1; SMILES [NH3+][C@H]1C(O)O[C@H](COP(=O)([O-])[O-])[C@@H](O)[C@@H]1O
- acetyl-CoA [acetyl-CoA(4−)]: CHEBI:57288; formula C23H34N7O17P3S, charge -4; SMILES CC(=O)SCCNC(=O)CCNC(=O)[C@H](O)C(C)(C)COP(=O)([O-])OP(=O)([O-])OC[C@H]1O[C@@H](n2cnc3c(N)ncnc32)[C@H](O)[C@@H]1OP(=O)([O-])[O-]
Right side:
- N-acetyl-D-glucosamine 6-phosphate [N-acetyl-D-glucosamine 6-phosphate(2−)]: CHEBI:57513; formula C8H14NO9P, charge -2; SMILES CC(=O)N[C@H]1C(O)O[C@H](COP(=O)([O-])[O-])[C@@H](O)[C@@H]1O
- CoA [coenzyme A(4−)]: CHEBI:57287; formula C21H32N7O16P3S, charge -4; SMILES CC(C)(COP(=O)([O-])OP(=O)([O-])OC[C@H]1O[C@@H](n2cnc3c(N)ncnc32)[C@H](O)[C@@H]1OP(=O)([O-])[O-])[C@@H](O)C(=O)NCCC(=O)NCCS
- H(+) [hydron]: CHEBI:15378; formula H, charge 1; SMILES [H+]
Reaction SMILES (left to right): [NH3+][C@H]1C(O)O[C@H](COP(=O)([O-])[O-])[C@@H](O)[C@@H]1O.CC(=O)SCCNC(=O)CCNC(=O)[C@H](O)C(C)(C)COP(=O)([O-])OP(=O)([O-])OC[C@H]1O[C@@H](N2C=NC3=C2N=CN=C3N)[C@H](O)[C@@H]1OP(=O)([O-])[O-]>>CC(=O)N[C@H]1C(O)O[C@H](COP(=O)([O-])[O-])[C@@H](O)[C@@H]1O.CC(C)(COP(=O)([O-])OP(=O)([O-])OC[C@H]1O[C@@H](N2C=NC3=C2N=CN=C3N)[C@H](O)[C@@H]1OP(=O)([O-])[O-])[C@@H](O)C(=O)NCCC(=O)NCCS.[H+]
Status: approved, chemically balanced.
Gene Ontology function: GO:0004343 glucosamine 6-phosphate N-acetyltransferase activity
Cross-references: MetaCyc GLUCOSAMINEPNACETYLTRANS-RXN; KEGG R02058

Enzymes curated in Swiss-Prot (14 proteins, 13 organisms):
- Arabidopsis thaliana (Mouse-ear cress): GNA1, Glucosamine 6-phosphate N-acetyltransferase (Q9LFU9; experimental; PMID:22329777)
- Homo sapiens (Human): GNPNAT1, Glucosamine 6-phosphate N-acetyltransferase (Q96EK6; experimental; PMID:18601654, PMID:18675810)
- Oryza sativa subsp. japonica (Rice): Os02g0717700, Probable glucosamine 6-phosphate N-acetyltransferase 2 (C7IZ16; by similarity); GNA1, Glucosamine 6-phosphate N-acetyltransferase 1 (Q5U9F2; experimental; PMID:15849305)
- Saccharomyces cerevisiae (strain ATCC 204508 / S288c) (Baker's yeast): GNA1, Glucosamine 6-phosphate N-acetyltransferase (P43577; experimental; PMID:9867860)
- Trypanosoma brucei brucei: GNA1, Glucosamine 6-phosphate N-acetyltransferase (E3Q1H1; experimental; PMID:21531872)
- Acanthamoeba polyphaga mimivirus (APMV): MIMI_L316, Probable glucosamine 6-phosphate N-acetyltransferase (Q5UPZ9; by similarity)
- Caenorhabditis elegans: gna-1, Glucosamine 6-phosphate N-acetyltransferase (Q17427; by similarity)
- Candida albicans (Yeast): GNA1, Glucosamine 6-phosphate N-acetyltransferase (O93806; by similarity)
- Dictyostelium discoideum (Social amoeba): gna1, Glucosamine 6-phosphate N-acetyltransferase 1 (Q54WR8; by similarity)
- Drosophila melanogaster (Fruit fly): Gnpnat, Probable glucosamine 6-phosphate N-acetyltransferase (Q9VAI0; by similarity)
- Mus musculus (Mouse): Gnpnat1, Glucosamine 6-phosphate N-acetyltransferase (Q9JK38; by similarity)
- Pongo abelii (Sumatran orangutan) (Pongo pygmaeus abelii): GNPNAT1, Glucosamine 6-phosphate N-acetyltransferase (Q5RAL9; by similarity)
- Schizosaccharomyces pombe (strain 972 / ATCC 24843) (Fission yeast): gna1, Glucosamine 6-phosphate N-acetyltransferase (O13738; by similarity)

Literature: PMID:10777580, PMID:15849305, PMID:22329777
